A KEGG ortholog group

Functional classification
KEGG Orthology (KO) > Not Included in Pathway or Brite > Unclassified: metabolism > Enzymes with EC numbers
Enzymes > 4. Lyases > 4.3  Carbon-nitrogen lyases > 4.3.3  Amine-lyases > 4.3.3.8  this ortholog

Name of this ortholog: mimosinase
KEGG ortholog K08079
EC: 4.3.3.8

References
Oogai S et al. Molecular characterization of mimosinase and cystathionine beta-lyase in the Mimosoideae subfamily member Mimosa pudica. J Plant Res 132:667-680 (2019) doi:10.1007/s10265-019-01128-4
Negi VS et al. A carbon-nitrogen lyase from Leucaena leucocephala catalyzes the first step of mimosine degradation. Plant Physiol 164:922-34 (2014) doi:10.1104/pp.113.230870
